A pathway curated in 1 organisms.

Members:
- Probable N-methylproline demethylase (EC 1.3.1.-), 1 protein: N-methyl-L-proline + NAD(+) + H2O = L-proline + formaldehyde + NADH + H(+)

Pathway: stachydrine degradation (amine and polyamine degradation).
